Curated chemical-gene interactions, Comparative Toxicogenomics Database
Organism: Mus musculus

The compound results in decreased phosphorylation of protein:
- Polr2a (PMID 24102143)

The compound affects the splicing of mRNA:
- Rpl3 (PMID 24102143)

Interactions in context:
- the compound inhibits the reaction [Glucose results in increased phosphorylation of CDK9 protein] (PMID 33631230)
- the compound inhibits the reaction [Glucose results in increased expression of COL4A4 mRNA] (PMID 33631230)
- the compound inhibits the reaction [Streptozocin results in increased expression of COL4A4 mRNA] (PMID 33631230)
- the compound inhibits the reaction [Glucose results in increased expression of IL1B mRNA] (PMID 33631230)
- the compound inhibits the reaction [Glucose results in increased expression of IL6 mRNA] (PMID 33631230)
- the compound inhibits the reaction [Glucose results in increased secretion of IL6 protein] (PMID 33631230)
- the compound inhibits the reaction [Streptozocin results in increased expression of IL6 mRNA] (PMID 33631230)
- the compound inhibits the reaction [Glucose results in increased phosphorylation of MAPK1 protein] (PMID 33631230)
- the compound inhibits the reaction [Streptozocin results in increased phosphorylation of MAPK1 protein] (PMID 33631230)
- the compound inhibits the reaction [Glucose results in increased phosphorylation of MAPK3 protein] (PMID 33631230)
- the compound inhibits the reaction [Streptozocin results in increased phosphorylation of MAPK3 protein] (PMID 33631230)
- the compound results in decreased expression of and affects the splicing of MYC mRNA (PMID 24102143)
- the compound inhibits the reaction [Glucose results in increased expression of NOS2 mRNA] (PMID 33631230)
- the compound inhibits the reaction [Glucose results in increased expression of TGFB1 mRNA] (PMID 33631230)
- the compound inhibits the reaction [Streptozocin results in increased expression of TGFB1 mRNA] (PMID 33631230)
- the compound inhibits the reaction [Glucose results in increased expression of TNF mRNA] (PMID 33631230)
- the compound inhibits the reaction [Glucose results in increased secretion of TNF protein] (PMID 33631230)
- the compound inhibits the reaction [Streptozocin results in increased expression of TNF mRNA] (PMID 33631230)

Effects on cell and tissue processes:
- the compound inhibits the reaction [Streptozocin results in increased collagen fibril organization], in Kidney (PMID 33631230)
- the compound inhibits the reaction [[Streptozocin affects creatinine metabolic process] which results in increased abundance of Creatinine], in Serum (PMID 33631230)

Compound: 3-((6-(2-methoxyphenyl)pyrimidin-4-yl)amino)phenyl)methane sulfonamide (MeSH C000590771)
